Spinosyn H
KEGG compound C15706

Properties:
  Formula: C40H63NO10
  Exact mass: 717.4452
  Mol weight: 717.9289
  Sequence: 0 Mtk  1 Mae  2 Mak  3 Mtk  4 Mad  5 Mak  6 Mak  7 Mad  8 Mad 9 Mad  10 Man
  Type: PK
  Organism: Saccharopolyspora spinosa
  Gene: 0-1 spnA [UP:Q9ALM6]; 2 spnB [UP:Q9ALM5]; 3-4 spnC [UP:Q9ALM4]; 5-7 spnD [UP:Q9ALM3]; 8-10 spnE [UP:Q9ALM2]

Cross-references:
  PubChem: 47205032
  ChEBI: 80038
  NIKKAJI: J1.291.808I
